MNXR162002: Phospholipid: diacylglycerol acyltransferase (16:0/16:1(9Z)/16:1(9Z))

Reaction: 1,2-Diacyl-sn-glycerol(16:0/16:1(9Z)) + Phosphatidylcholine(22:6(4Z,7Z,10Z,13Z,16Z,19Z)/16:1(9Z)) = 1-22:6(4Z,7Z,10Z,13Z,16Z,19Z)-2-lysophosphatidylcholine + Triacylglycerol (16:0/16:1(9Z)/16:1(9Z))
Not balanced or not checked.
Compounds:
- 1,2-Diacyl-sn-glycerol(16:0/16:1(9Z)) (MNXM1091511; biggM:12dgr1601619Z)
- Phosphatidylcholine(22:6(4Z,7Z,10Z,13Z,16Z,19Z)/16:1(9Z)) (MNXM1093811; biggM:pc226n31619Z)
- 1-22:6(4Z,7Z,10Z,13Z,16Z,19Z)-2-lysophosphatidylcholine (MNXM1091655; biggM:1agpc226)
- Triacylglycerol (16:0/16:1(9Z)/16:1(9Z)) (MNXM1094177; biggM:tag1601619Z1619Z)

The same reaction in each source database:
- BiGG PLDAGAT_PALM_HDE_HDE_PC_7_c (Phospholipid: diacylglycerol acyltransferase (16:0/16:1(9Z)/16:1(9Z))): 1-22:6(4Z,7Z,10Z,13Z,16Z,19Z)-2-lysophosphatidylcholine + Triacylglycerol (16:0/16:1(9Z)/16:1(9Z)) = 1,2-Diacyl-sn-glycerol(16:0/16:1(9Z)) + Phosphatidylcholine(22:6(4Z,7Z,10Z,13Z,16Z,19Z)/16:1(9Z))
